Level of organisation: Organ
Organ: serum
Component: object creatinine (CHEBI:16737), action increased
Component: process abnormal amino acid level (MP:0005332), action increased
Upstream events: Thyroid hormone synthesis, Decreased
Downstream events: Occurrence, Cytoplasmic vacuolization (Renal tubule); Occurrence, Cystic dilatation (renal tubule); Occurrence, Cytoplasmic vacuolization (podocyte)
Taxa (evidence): Sprague-Dawley, human

Name: Increased, Serum creatinine
Key event 813, AOP-Wiki

Part of:
- Kidney dysfunction by decreased thyroid hormone (AOP 128, as key event)